Reaction: UDP (MNXM1102128) + Keratan sulfate I biosynthesis, precursor 18 (MNXM11954) = UDP-alpha-D-galactose (MNXM1104754) + Keratan sulfate I biosynthesis, precursor 17 (MNXM11953)
Not balanced or not checked.

The same reaction in each source database:
- BiGG: H+ + Keratan sulfate I biosynthesis, precursor 18 + UDP C9H11N2O12P2 = UDPgalactose + Keratan sulfate I biosynthesis, precursor 17

Names: Beta-N-acetylglucosaminylglycopeptide beta-1,4-galactosyltransferase, Golgi

Source identifiers: BiGG G14T11g
MetaNetX MNXR99803
